Organism: Mus musculus
Source: miRTarBase
Content: experimentally tested microRNA to target interactions; genes are those of the organism named

Weak evidence from HITS-CLIP, PMID 21258322 (3):
Plxnb1, Slc17a5, Zfp612

Weak evidence from HITS-CLIP, PMID 23142080 (2):
- Chml (choroideremia-like)
- Sorcs3 (sortilin-related VPS10 domain containing receptor 3)

Weak evidence from HITS-CLIP, PMID 23597149 (1):
- Trpm3 (transient receptor potential cation channel, subfamily M, member 3)

microRNA: mmu-miR-3089-3p
